Organism: Rattus norvegicus
Source: PhosphoSitePlus regulatory sites

Modified sites with a known effect (10):
- S10 phosphorylation: LPVARSGsGRSSMSW | function: enzymatic activity, inhibited | PMID 11877398
- S568 phosphorylation: TFLILGAsQKRKEEK | function: enzymatic activity, inhibited | PMID 11877398
- S603 phosphorylation: WVPDRAFsRTKDSKA | domain Adcy_cons_dom | function: enzymatic activity, induced | PMID 11327830
- S608 phosphorylation: AFSRTKDsKAFRQMG | domain Adcy_cons_dom | function: enzymatic activity, induced | PMID 11327830
- S674 phosphorylation: EDLEKKYsRKVDPRF | domain Adcy_cons_dom | function: enzymatic activity, inhibited | note: decreases potentiation | PMID 11877398; 15470083
- S744 phosphorylation: PNALQRLsRSIVRSR | function: enzymatic activity, induced | note: increases potentiation | PMID 11327830; 15470083
- S746 phosphorylation: ALQRLSRsIVRSRVH | function: enzymatic activity, induced | note: increases potentiation | PMID 11327830; 15470083
- S750 phosphorylation: LSRSIVRsRVHSTAV | function: enzymatic activity, induced | note: increases potentiation | PMID 11327830; 15470083
- S754 phosphorylation: IVRSRVHsTAVGVFS | function: enzymatic activity, induced | note: increases potentiation | PMID 11327830; 15470083
- T931 phosphorylation: HAQQVEStARLDFLW | function: enzymatic activity, inhibited | PMID 11877398

Protein: Adcy6 (adenylate cyclase 6)
Protein type: Adenylyl cyclase; EC 4.6.1.1; Lyase; Membrane protein, integral; Membrane protein, multi-pass; Nucleotide Metabolism - purine; Transporter; Transporter, aquaporin family
UniProt: AAA40678
